MNXR119870: cytochrome P450 dependent histidyltryptophanyldiketopiperazine oxidoreductase

Reaction: Histidyltryptophyldiketopiperazine (MNXM1100391) + a reduced flavin (MNXM728238) + O2 (MNXM735438) = Dehydrohistidyltryptophyldiketopiperazine (MNXM1100738) + an oxidized flavin (MNXM729100) + 2 H2O (WATER)
Not balanced or not checked.
EC numbers: 1.14.19

The same reaction in each source database:
- MetaCyc RXN-16125 (cytochrome P450 dependent histidyltryptophanyldiketopiperazine oxidoreductase): histidyltryptophyldiketopiperazine + a reduced [NADPH-hemoprotein reductase] + dioxygen => dehydrohistidyltryptophyldiketopiperazine + an oxidized [NADPH-hemoprotein reductase] + 2 H2O
